Pathway figure: TGFB pathway
Paper: Role of Lnc-RNAs in the Pathogenesis and Development of Diabetic Retinopathy. Sofia Perisset, et al. Int J Mol Sci. 2023 Sep;24(18):13947. PMC10531058, F4
Text mining of the figure suggests these Homo sapiens genes: MIAT, MEG3, BAMBI

Caption: The TGF-β pathway. Role of Lnc-RNAs MIAT, MEG3, BAMBI and OGRU.
